Caption: The role of various miRNAs in development of hematopoietic cancers by targeting proteins involved in PI3K signaling
Paper: PI3 kinase signaling pathway in hematopoietic cancers: A glance in miRNA's role. Elham Roshandel, et al. J Clin Lab Anal. 2021 Apr;35(4):e23725. PMC8059748, F2
Pathway figure: Various miRNAs in development of hematopoietic cancers by targeting proteins involved in PI3K signaling
